99-DI-CIS-ZETA-CAROTENE (cpd28679) in ModelSEED biochemistry

formula C40H60, charge 0, mass 540.914

Formed in:
- Phytoene <=> 4 H+ + 99-DI-CIS-ZETA-CAROTENE (rxn28806)
Consumed in:
- 99-DI-CIS-ZETA-CAROTENE <=> 2 H+ + 799-TRI-CIS-NEUROSPORENE (rxn37819)